MNXR192406: Arsenite efflux via ATP hydrolysis (periplasm)

Reaction: H(+) [side 1] + ADP [side 1] + arsenous acid [side 2] + phosphate [side 1] = ATP [side 1] + arsenous acid [side 1] + H2O [side 1]
Mass and charge balanced. Transport between compartments.
Compounds:
- H(+) (MNXM1; mnx:PROTON), H, charge 1, SMILES [H+]
- ADP (MNXM40333; chebi:456216), C10H12N5O10P2, charge -3, SMILES NC1=NC=NC2=C1N=CN2[C@@H]1O[C@H](COP(=O)([O-])OP(=O)([O-])[O-])[C@@H](O)[C@H]1O
- arsenous acid (MNXM739275; chebi:49900), H3AsO3, charge 0, SMILES [H]O[As](O[H])O[H]
- phosphate (MNXM9; chebi:43474), HO4P, charge -2, SMILES [H]OP(=O)([O-])[O-]
- ATP (MNXM3; chebi:30616), C10H12N5O13P3, charge -4, SMILES NC1=NC=NC2=C1N=CN2[C@@H]1O[C@H](COP(=O)([O-])OP(=O)([O-])OP(=O)([O-])[O-])[C@@H](O)[C@H]1O
- H2O (WATER; mnx:WATER), H2O, charge 0, SMILES [H]O[H]
EC numbers: 3.6.3.16 (Transferred entry: 7.3.2.7); 7.3.2.7 (arsenite-transporting ATPase)

The same reaction in each source database:
- BiGG ASO3t8pp (Arsenite efflux via ATP hydrolysis (periplasm)): ADP C10H12N5O10P2 [cytosol] + H+ [cytosol] + Phosphate [cytosol] + Arsenite [periplasm] = Arsenite [cytosol] + ATP C10H12N5O13P3 [cytosol] + H2O H2O [cytosol]
- MetaCyc 3.6.3.16-RXN: ATP [inside] + arsenous acid [inside] + H2O [inside] => ADP [inside] + arsenous acid [outside] + phosphate [inside] + H+ [inside]
